Regulated entity: SP1/STAT3
Type: complex
Organism: Homo sapiens
Identifier: SIGNOR-C74
Members: SP1, STAT3

Curated causal relations that act on it:
SP1 (Transcription factor Sp1) is a component of SP1/STAT3 (complex).
  Evidence (PMID 19723038; Homo sapiens): Sp1 and stat3 seem to synergistically augment renalase transcription.

STAT3 (Signal transducer and activator of transcription 3) is a component of SP1/STAT3 (complex).
  Evidence (PMID 19723038; Homo sapiens): Sp1 and stat3 seem to synergistically augment renalase transcription.